Curated chemical-gene interactions, Comparative Toxicogenomics Database
Organism: Apis mellifera

The compound affects the expression of mRNA:
- PKA-C1 (PMID 31813703)

The compound results in increased expression of mRNA:
- PKA-R1 (PMID 31813703)

Interactions in context:
- the compound inhibits the reaction [gamma-Aminobutyric Acid binds to and results in increased activity of RDL protein] (PMID 27288983)

Effects on cell and tissue processes:
- the compound results in decreased antennal morphogenesis, in Arthropod Antennae (PMID 31813703)
- the compound results in decreased gland morphogenesis, in Exocrine Glands, Acinar Cells (PMID 31813703)

Compound: imidacloprid (MeSH C082359)
